Predicted human protein complexes, hu.MAP 2.0, confidence level 5 of 5 (1 is the highest)

Complex 02352: HEATR5B, MTMR3, MTMR4, SNX18, ITPKC, AURKA
Complex 02357: KBTBD8, KLHL29, WDR76, GAN, MOG
Complex 02358: SECISBP2L, RACGAP1, SMNDC1, SHCBP1, KIF23, PSG9
Complex 02362: CABCOCO1, CEMIP2, PRSS23, CHST3, CRP
Complex 02364: CLEC16A, RNF41, MTCL2, TTC1
Complex 02366: CPM, ZSCAN12
Complex 02368: HEATR5B, AP1S3, AP1S1, AP1S2, AP1G2, AP1M2, WDR87, AP1AR, AFTPH, SYNRG, AP1B1, AP1G1, AP1M1, GMIP
Complex 02369: SYNPR, LNPK
Complex 02373: TMEM109, BCAP31, BRI3BP, TMEM43, RER1
Complex 02376: PPP1R13B, TP53BP2, RASSF7, RASSF8, FRMD6
Complex 02377: POMT2, RFTN2
Complex 02379: TMSB10, NR2E1, DCAF6, GPD1, IAH1, FH
Complex 02380: MAGEA9;MAGEA9B, MAGEA10, FAM216A, KAT2A, NCOA2, FOXJ2, QSER1, CRTC3, KAT2B, ERI1
Complex 02381: SLC35G2, LRRC36, ZNF548
Complex 02389: RPL9;RPL9P7;RPL9P8;RPL9P9, CGNL1, CGN
Complex 02393: SLC35E1, SLC35F6, ATP2A2, ATP1A1, SLC1A5, TMCO1
Complex 02396: IGFBP1, AJUBA, PTPN3, TRIP6, IGF2, WTIP, SUN1
Complex 02397: SMCHD1, PRR20C, CARD8, LRIF1
Complex 02398: CFAP298, FCSK, KLK5
Complex 02401: GOT2, AGXT
Complex 02404: C8orf82, ETFRF1, ETFA
Complex 02413: RALGAPA2, DPH7
Complex 02414: ANGEL2, LRRC45, PRMT1, PRMT8, CHTOP, ABCF2, CAD
Complex 02415: ZC3HAV1, ZNF768, ZNF777, KHNYN
Complex 02418: RGPD5;RGPD6, NEMP1, ADCY9, RGPD8
Complex 02420: PRSS16, NOP58, IFRD2, GNL3L, BOP1, PES1, H1-6
Complex 02423: ITGB3BP, CENPT, CENPK, CENPN, CENPO, CENPI, CENPP, CENPH, CENPM, CENPU, CENPQ
Complex 02425: GPX4, GBA1, GALE
Complex 02429: DHX57, SESN2
Complex 02431: C16orf95, SMARCAL1, RAD54L2, RNF169, SOWAHC, ZNF703, DIAPH1, ZNF503, FBRSL1, TROAP, DCAF7, SOWAHA
Complex 02432: DNAJC6, GNAT1
Complex 02434: UGT3A2, ACAT1, DNMT1
Complex 02436: ALDH16A1, LANCL1, MYO7A, FIGN, IPP
Complex 02437: MYH13, NACA2
Complex 02444: IL31RA, S100A3, OR51E2, HEPHL1, CALHM4, FBXL4, PLCD1, ATG9B, VSIG8, TEX35, NTHL1, DSG4, LYG2
Complex 02446: SRPRB, THEM6, ARL8B, SRPRA, TMX2
Complex 02448: GNPTAB, GNPTG, IGSF6
Complex 02453: SELENOK, PRAF2, CISD2, VDAC1, HMOX2, UGT8, TSPO
Complex 02458: TOR3A, IFNA8, OMA1, UBR3
Complex 02460: SH3BP5L, THG1L